Organism: Pectobacterium atrosepticum (strain SCRI 1043 / ATCC BAA-672) (Erwinia carotovora subsp. atroseptica)

Sub-pathway: 3-deoxy-D-manno-octulosonate from D-ribulose 5-phosphate
Step 2 of 3: 2-dehydro-3-deoxyphosphooctonate aldolase, gene kdsA (ECA2194), UniProt Q6D547, EC 2.5.1.55
  D-arabinose 5-phosphate + phosphoenolpyruvate + H2O = 3-deoxy-alpha-D-manno-2-octulosonate-8-phosphate + phosphate [RHEA:14053]
  Location: Cytoplasm
  Evidence for the pathway: by sequence model

Pathway: 3-deoxy-D-manno-octulosonate biosynthesis (carbohydrate biosynthesis) in Pectobacterium atrosepticum (strain SCRI 1043 / ATCC BAA-672) (Erwinia carotovora subsp. atroseptica).
